MNXR158258: Palmitoyl Coenzyme A Hydrolase

Reaction: (9E)-myristelaidoyl-CoA(4-) + H2O = (9E)-tetradecenoic acid + CoA
Mass and charge balanced.
Compounds:
- (9E)-myristelaidoyl-CoA(4-) (MNXM1103804; chebi:234365), C35H56N7O17P3S, charge -4, SMILES CCCC/C=C/CCCCCCCC(=O)SCCNC(=O)CCNC(=O)[C@H](O)C(C)(C)COP(=O)([O-])OP(=O)([O-])OC[C@H]1O[C@@H](N2C=NC3=C2N=CN=C3N)[C@H](O)[C@@H]1OP(=O)([O-])[O-]
- H2O (WATER; mnx:WATER), H2O, charge 0, SMILES [H]O[H]
- (9E)-tetradecenoic acid (MNXM1364443; chebi:131381), C14H26O2, charge 0, SMILES CCCC/C=C/CCCCCCCC(=O)O
- CoA (MNXM727276; chebi:57287), C21H32N7O16P3S, charge -4, SMILES CC(C)(COP(=O)([O-])OP(=O)([O-])OC[C@H]1O[C@@H](N2C=NC3=C2N=CN=C3N)[C@H](O)[C@@H]1OP(=O)([O-])[O-])[C@@H](O)C(=O)NCCC(=O)NCCS

The same reaction in each source database:
- BiGG HMR_0201 (Palmitoyl Coenzyme A Hydrolase): Coenzyme A + H+ + Tetradecenoate (n-C14:1) = H2O H2O + 9E-Tetradecenoyl Coenzyme A
- VMH HMR_0201: Water + 9E-Tetradecenoyl Coenzyme A => h + Coenzyme A + tetradecenoate (n-C14:1)
